Automatic matches of the figure's words to Homo sapiens gene names (unchecked): SMAD6, LAMC2, PARVB, ACVR1C, COL11A1, SMAD4, ADAMTS14, FLNC, ARHGEF16, LAMB3, COL1A2, COL6A2, CXCR1, SHC2, SRC, GNA13, GPBAR1, FARP2, ARPC1B, LRRK2, MOGS, PTPN11, ATM, COL12A1, COL4A4, NRDE2, MCPH1, SMC2, PLK4, PRC1, CHEK2, FANCI, POLN, TTLL5, SMC1B, SHCBP1, CEP135, OPTN, RRM2

Caption: STRING protein–protein interaction networks of proteins encoded by the prioritized genes in 15 families and seven double primary CRC cases. Only the two largest networks are shown. Purple line between the nodes indicates experimental evidence of interaction between the proteins, light blue line indicates database evidence and black line co-expression evidence. Proteins related to KEGG pathway “TGFβ signaling” are shown in a green circle, “Focal adhesion” in an orange circle and GO Biological process “Extracellular matrix organization” in a yellow circle. Proteins related to GO Biological process “Cell cycle” are shown in a pink circle and Reactome pathway “DNA repair” in a blue circle
Paper: Familial colorectal cancer: search for novel predisposition genes. Asta Försti, et al. Hum Genomics. 2026;20(NA). PMC12849417, F3
Pathway figure: STRING protein–protein interaction networks of proteins encoded by the prioritized genes in 15 families and seven double primary CRC cases
